Relations of Homo sapiens BDH2 in Comparative Toxicogenomics Database, through Pathway Commons
Gene-to-gene relations here were derived automatically, often by joining two papers through a shared chemical. They need not mean that one gene acts on the other.

BDH2 has its expression controlled by FGF2 [PMID 37664457]; INS [PMID 28628672].
BDH2 has its state changed by ABCC1 [PMID 12018890, 23052202, 26598702]; AQP9 [PMID 15336539, 16968895, 19100828, 23563754, 25953102, 26598702]; CSF3 [PMID 22940758, 26598702]; SLC2A1 [PMID 17064664, 26598702].
BDH2 is affected by 17beta-estradiol [PMID 23019147]; 2,3,7,8-tetrachlorodibenzodioxine [PMID 22298810]; 3-isobutyl-1-methyl-7H-xanthine [PMID 28628672]; Arsenic [PMID 25304211]; Arsenic Trioxide [PMID 26598702]; Bisphenol B [PMID 34186270]; Lactic Acid [PMID 30851411]; Selenium [PMID 19244175]; aflatoxin B1 [PMID 19770486, 22100608, 27153756]; all-trans-retinoic acid [PMID 33167477]; benzo[a]pyrene [PMID 27901495]; benzo[a]pyrene diol epoxide I [PMID 20382639]; bisphenol A [PMID 25181051, 28628672, 30903817, 37567409]; butanal [PMID 26079696]; cisplatin [PMID 27594783]; copper(II) sulfate [PMID 19549813]; cyclosporin A [PMID 20106945, 25562108, 27989131]; dexamethasone [PMID 28628672]; dicrotophos [PMID 28302478]; doxorubicin [PMID 29803840]; ethyl methanesulfonate [PMID 23649840]; hydrogen peroxide [PMID 20044591]; hydroquinone [PMID 31256213]; indometacin [PMID 28628672]; ivermectin [PMID 32959892].
BDH2 is affected by menadione [PMID 20044591]; methyl methanesulfonate [PMID 23649840, 26011545]; methylmercury chloride [PMID 23458150, 28001369]; nickel atom [PMID 24768652, 25583101]; ochratoxin A [PMID 30559759]; oxaliplatin [PMID 16510598]; paracetamol [PMID 29067470, 33387578]; perfluorobutanesulfonic acid [PMID 35337807]; perfluorodecanoic acid [PMID 35337807]; perfluorododecanoic acid [PMID 35337807]; perfluoroheptanoic acid [PMID 35337807]; perfluorooctane-1-sulfonic acid [PMID 35337807]; perfluorooctanesulfonamide [PMID 35337807]; perfluoroundecanoic acid [PMID 35337807]; quercetin [PMID 21632981, 25862958]; silicon dioxide [PMID 25895662]; sunitinib [PMID 31533062]; urethane [PMID 28818685]; valproic acid [PMID 17963808, 23179753, 25979313, 27188386, 28001369, 29154799]; vorinostat [PMID 27188386].